Action of Ipatasertib—PI3K/AKT Signaling Pathway
Therapeutic Advances in Metastatic Prostate Cancer: A Journey from Standard of Care to New Emerging Treatment. Rossella Cicchetti, et al. Int J Mol Sci. 2025 Dec;26(23). PMC12692093, F2

Mechanism of Action of Ipatasertib—PI3K/AKT Signaling Pathway. Many cancers display dysregulation of the PI3K (phosphatidylinositol 3-kinase)/AKT (also known as PKB, protein kinase B) pathway, which governs essential cellular processes such as metabolism, cell-cycle progression, survival, proliferation, motility, and differentiation. Activation of the PI3K/AKT cascade begins with stimulation of a Receptor Tyrosine Kinase (RTK). When ligands bind to the extracellular domain of the RTK (1), two receptor monomers come together to form a dimer (2). Dimerization activates the intracellular tyrosine kinase domains (TKDs), enabling each monomer to phosphorylate multiple tyrosine residues on its partner (3). These phosphotyrosines act as docking sites for downstream signaling proteins, ultimately leading to PI3K phosphorylation and activation (4). Activated PI3K converts PIP2 to PIP3 (5), which facilitates the recruitment and activation (6) of AKT. As the central effector of the pathway, activated AKT regulates numerous cellular functions (7). The pathway is negatively regulated by the tumor suppressor PTEN (8), which dephosphorylates PIP3 and restrains PI3K signaling. Mutations or alterations in PTEN, PI3K, or AKT—commonly found in various cancers—result in persistent AKT hyperactivation and uncontrolled cell growth. Ipatasertib exerts its activity by binding to the ATP-binding pocket of AKT (9), thereby inhibiting its activation and preventing downstream signaling. Through this mechanism, ipatasertib suppresses cellular proliferation and survival
